Candidate Homo sapiens genes, from OCR of the figure and alias matching: IL4R, STAT6, STAT1, GATA3, STAT4

Caption: Alternative Th network. T helper pathway published in [43], reinterpreted as a signaling network.
Paper: A method for the generation of standardized qualitative dynamical systems of regulatory networks. Luis Mendoza, et al. Theor Biol Med Model. 2006;3:13-13. PMC1440308, Figure 6
Pathway figure: Alternative Th network
